acetophenone
Mus musculus, Comparative Toxicogenomics Database, MeSH C038699

Acetophenone results in increased activity of protein:
- Or8a1 (PMID 19052201)

Interactions in context:
- acetophenone binds to and results in increased activity of OR8A1 protein (PMID 11943806)

Effects on cell and tissue processes:
- [methylone affects ketone biosynthetic process] which results in increased secretion of acetophenone, in Hepatocytes, Cells, Cultured, Extracellular Space (PMID 31494693)
